Relations of Homo sapiens ZNF324 in Comparative Toxicogenomics Database, through Pathway Commons
Pathway Commons computed the links between genes from records about chemicals. Many just mean that two genes share a chemical or a treatment in the cited papers.

ZNF324 has its expression controlled by INS [PMID 28628672].
ZNF324 is affected by 2-methylcholine [PMID 21179406]; 2-palmitoylglycerol [PMID 37199045]; 3-isobutyl-1-methyl-7H-xanthine [PMID 28628672]; Arsenic [PMID 25304211]; N(alpha)-methyl-L-tryptophan [PMID 31054353]; Selenium [PMID 19244175]; Vitamin E [PMID 19244175]; aflatoxin B1 [PMID 22100608, 27153756]; aristolochic acid A [PMID 33212167]; bisphenol A [PMID 28628672]; copper(II) oxide [PMID 22077320]; crocidolite asbestos [PMID 29523930]; dexamethasone [PMID 28628672]; diazinon [PMID 22964155]; ethyl methanesulfonate [PMID 23649840]; indometacin [PMID 28628672]; iron dichloride [PMID 35984750]; methyl methanesulfonate [PMID 23649840]; sunitinib [PMID 31533062]; trichostatin A [PMID 28542535]; urethane [PMID 28818685]; valproic acid [PMID 29154799].